Caption: Schematic illustration for the specific gene knockout on the metabolism: (a) Δpgi, (b) Δzwf, (c) Δgnd, (d) Δpyk, (e) Δppc/pckA, (f) ΔlpdA.
Paper: Importance of understanding the main metabolic regulation in response to the specific pathway mutation for metabolic engineering of Escherichia coli . Yu Matsuoka, et al. Comput Struct Biotechnol J. 2012;3:e201210018. PMC3962149, F3
Pathway figure: Schematic illustration for the specific gene knockout on the metabolism: (a) Δpgi, (b) Δzwf, (c) Δgnd, (d) Δpyk, (e) Δppc/pckA, (f) ΔlpdA
